Candidate Homo sapiens genes, from OCR of the figure and alias matching: ERBB3, KITLG, PDGFD, PDGFRA, IGF1, DCN, HGF, TGFB1, IGH, TGFB2, VEGFA, NBL1, FGF2, PDGFRB, CDKN2B, NGF, FOXO1, VEGFC, TEK, PRL, LEFTY2, SMAD9, IGF2
Candidate Mus musculus genes, from OCR of the figure and alias matching: Erbb3, Pdgfd, Pdgfra, Igf1, Dcn, te, Hgf, Tgfb1, Igh, Tgfb2, Vegfa, Nbl1, Fgf2, Pdgfrb, Cdkn2b, Ngf, Foxo1, Vegfc, Tek, sal, Gh, da, Prl, Lefty2, ba, Smad9, Igf2

Caption: Network analysis of differentially expressed genes in decidualizing HESCs altered by HF. Network linking growth factors, receptor tyrosine kinases, markers of decidualization, and elements of the TGFβ signalling pathway based on genes that were differentially expressed in HESCs cultured in decidualization conditions in the presence or absence of HF. Genes mapping to proteins with molecular functions associated with (A) cell motility, (B) angiogenesis, (C) cell differentiation and (D) cell adhesion. Genes in red show increased expression in HF‐treated cells, whereas those in blue have decreased expression. HESCs, human endometrial stromal cells; HF, halofuginone
Paper: Amino Acid Restriction Impairs Human Endometrial Stromal Cell Decidualization and Is Rescued by Proline Supplementation. Chloe Jang, et al. J Cell Mol Med. 2025 Sep;29(18). PMC12439679, F7
Pathway figure: Network analysis of differentially expressed genes in decidualizing HESCs altered by HF
